Reaction: ATP + L-Rhamnulose <-> ADP + L-Rhamnulose 1-phosphate (SABIO-RK)
Pathways: Fructose and mannose metabolism; Metabolic pathways; Microbial metabolism in diverse environments
KEGG Reaction: R03014
MetaNetX Reaction: MNXR104039
Rhea Reaction: 20119

Escherichia coli: rhamnulokinase (EC 2.7.1.5). Source: THE PURIFICATION AND PROPERTIES OF L-RHAMNULOKINASE (PMID 14264882).
  - L-Rhamnulose + ATP => L-Rhamnulose 1-phosphate + ADP; rate law Michaelis-Menten; pH 8.5, 37 °C; Km(L-Rhamnulose) 8.2e-07 M, concentration(L-Rhamnulose) 0 to 0.002 M, Vmax 0.0001138 mol s^-1 g^-1
  - L-Rhamnulose + ATP => ADP + L-Rhamnulose 1-phosphate; rate law Michaelis-Menten; pH 8.5, 37 °C; concentration(ATP) 0 to 0.012 M, Vmax 0.0001138 mol s^-1 g^-1, Km(ATP) 0.00011 M
  - L-Rhamnulose + ATP => ADP + L-Rhamnulose 1-phosphate; activated by Mg2+; rate law Michaelis-Menten; pH 8.5, 37 °C; concentration(Mg2+) 0 to 0.01 M, Km(Mg2+) 0.00027 M